Organism: Rhizobium etli (strain ATCC 51251 / DSM 11541 / JCM 21823 / NBRC 15573 / CFN 42)

Sub-pathway: L-seryl-tRNA(Sec) from L-serine and tRNA(Sec)
Step 1 of 1: Serine--tRNA ligase, gene serS (RHE_CH01826), UniProt Q2K967, EC 6.1.1.11
  tRNA(Ser) + L-serine + ATP = L-seryl-tRNA(Ser) + AMP + diphosphate + H(+) [RHEA:12292]
  tRNA(Sec) + L-serine + ATP = L-seryl-tRNA(Sec) + AMP + diphosphate + H(+) [RHEA:42580]
  Location: Cytoplasm
  Evidence for the pathway: by sequence model

Pathway: selenocysteinyl-tRNA(Sec) biosynthesis (aminoacyl-trna biosynthesis) in Rhizobium etli (strain ATCC 51251 / DSM 11541 / JCM 21823 / NBRC 15573 / CFN 42).
